# KRT18 (keratin 18)

Organism: Homo sapiens
Source: PhosphoSitePlus regulatory sites

Modified sites with a known effect (9):
- S30 O-GlcNAc: SYGARPVsSAASVYA | function: phosphorylation | process: apoptosis, inhibited | note: K18?Gly? mutation alters protein kinase phosphorylation and promotes apoptosis in response to STZ treatment;  Akt1 Thr 308 phosphorylation increased 12 h after STZ treatment in livers of mice expressing wild-type K18, but in K18?Gly? inhibits Akt1 Thr 308 phosphorylation;  glycosylation promotes th the phosphorylation and activation of cell-survival kinases | PMID 20729838
- S31 O-GlcNAc: YGARPVSsAASVYAG | function: protein degradation; phosphorylation | process: cell motility, induced; apoptosis, inhibited; cytoskeletal reorganization | note: K18?Gly? mutation alters protein kinase phosphorylation and promotes apoptosis in response to STZ treatment;  Akt1 Thr 308 phosphorylation increased 12 h after STZ treatment in livers of mice expressing wild-type K18, but in K18?Gly? inhibits Akt1 Thr 308 phosphorylation;  glycosylation promotes th the phosphorylation and activation of cell-survival kinases; maintaining the normal filament organization of keratin 18 | PMID 20729838; 27059955
- S34 phosphorylation: RPVSSAAsVYAGAGG | function: molecular association, regulation; intracellular localization; phosphorylation | process: cell motility, induced; apoptosis, induced; cytoskeletal reorganization | protein binding: 14-3-3 beta (induced); 14-3-3 zeta (induced) | note: O-GlcNAcylation at S31 determines the occurrence of phosphorylation at S34, maintaining the normal filament organization of keratin 18 | PMID 10623656; 11917136; 14694114; 15368451; 19246484; 27059955
- S49 O-GlcNAc: SGSRISVsRSTSFRG | function: phosphorylation | process: apoptosis, inhibited | note: K18?Gly? mutation alters protein kinase phosphorylation and promotes apoptosis in response to STZ treatment;  Akt1 Thr 308 phosphorylation increased 12 h after STZ treatment in livers of mice expressing wild-type K18, but in K18?Gly? inhibits Akt1 Thr 308 phosphorylation;  glycosylation promotes th the phosphorylation and activation of cell-survival kinases | PMID 20729838
- S51 phosphorylation: SRISVSRsTSFRGGM | function: intracellular localization | process: cytoskeletal reorganization | note: phosphorylation reduces keratin filament length, formation of connectivity-depleted and mechanically weaker networks; keratin filament buckling, S51-p is localized in the periphery of the cell. | PMID 23241311; 27403885
- S53 phosphorylation: ISVSRSTsFRGGMGS | function: molecular association, regulation; protein processing; intracellular localization | process: cell motility, induced; apoptosis, induced; cytoskeletal reorganization; transcription, altered | protein binding: ITGB1 (induced) | note: EGF stimulated, membrane ruffling, metastasis; regulates expression of REG3C and REG3G; implicated in reorganization of intermediate filaments; S52 phosphorylation increases during S and G2/M stages of the cell cycle. Phosphorylated S52 is preferentially found in reorganized  filaments and in specific cellular domains.  ; induces solubility of keratin filaments and inhibits polymerization | PMID 10623656; 15368451; 16424149; 17084817; 17898082; 25537517; 32365802; 8522590
- R90 acetylation: TMQSLNDrLASYLDR | function: acetylation | process: apoptosis, induced | note: hyperacetylation, keratin filament disruption, arthenolide and nicotinamide mononucleotide treatment had protective effect | PMID 37485877
- K207 sumoylation: ETEIEALkEELLFMK | domain Filament | process: cytoskeletal reorganization | note: sumoylation regulate solubility;  modified by poly-SUMO-2/3 chains, oxidative stress, apoptosis, and/or phosphatase inhibition increase sumoylation in primary hepatocytes; K to R mutants show filament disorganization | PMID 21062750
- K372 sumoylation: ALLNIKVkLEAEIAT | domain Filament | process: cytoskeletal reorganization | note: sumoylation regulate solubility;  modified by poly-SUMO-2/3 chains, oxidative stress, apoptosis, and/or phosphatase inhibition increase sumoylation in primary hepatocytes; K to R mutants show filament disorganization | PMID 21062750

Protein type: Cytoskeletal; Nucleolus
UniProt: P05783
